Konduru2020 - Genome-scale metabolic reconstruction and in silico analysis of rice leaf blight pathogen, Xanthomonas oryzae (BioModels MODEL1912100001): Phenylalanine, tyrosine and tryptophan biosynthesis
Organism: Xanthomonas oryzae
34 reactions and 36 genes.

1. Catalase (CAT), EC 1.11.1.6
   2 Hydrogen peroxide → 2 H2O + O2  (cytosol or cell or cytosol)
   Genes: XOO0417 or XOO0447 or XOO3423

2. AROGNH, EC 4.2.1.51
   L-Arogenate + H+ → CO2 + H2O + L-Phenylalanine  (cytosol or cell or cytosol)
   Genes: XOO2387

3. PHEAT_L, EC 2.6.1.57
   2-Oxoglutarate + L-Phenylalanine ⇌ L-Glutamate + Phenylpyruvate  (cytosol or cell or cytosol)
   Genes: XOO0016

4. Tyrosine transaminase (TYRTA), EC 2.6.1.5
   2-Oxoglutarate + L-Tyrosine ⇌ 3-(4-Hydroxyphenyl)pyruvate + L-Glutamate  (cytosol or cell or cytosol)
   Genes: XOO0016

5. 4 Hydroxyphenylpyruvateoxygen oxidoreductase (34HPPOR), EC 1.13.11.27
   3-(4-Hydroxyphenyl)pyruvate + O2 → CO2 + Homogentisate  (cytosol or cell or cytosol)
   Genes: XOO4071

6. Homogentisateoxygen 1 2 oxidoreductase  decyclizing (HGNTOR), EC 1.13.11.5
   Homogentisate + O2 → 4-Maleylacetoacetate + H+  (cytosol or cell or cytosol)
   Genes: XOO4070

7. Maleylacetoacetate isomerase (MACACI), EC 5.2.1.2
   4-Maleylacetoacetate → 4-Fumarylacetoacetate  (cytosol or cell or cytosol)
   Genes: XOO0772

8. Fumarylacetoacetase (FUMAC), EC 3.7.1.2
   4-Fumarylacetoacetate + H2O → Acetoacetate + Fumarate + H+  (cytosol or cell or cytosol)
   Genes: XOO0771

9. L-Phenylalanine,tetrahydrobiopterin:oxygen oxidoreductase (4-hydroxylating) Phenylalanine, tyrosine and tryptophan biosynthesis EC:1.14.16.1 (PHETHPTOX)
   O2 + L-Phenylalanine + Tetrahydrobiopterin → 6,7-Dihydrobiopterin + H2O + L-Tyrosine  (cytosol or cell or cytosol)
   Genes: XOO0267

10. ARGNAT_L, EC 2.6.1.57
   L-Arogenate + Oxaloacetate ⇌ L-Aspartate + Prephenate  (cytosol or cell or cytosol)
   Genes: XOO0016

11. Prephenate dehydratase (PPNDH), EC 4.2.1.51
   H+ + Prephenate → CO2 + H2O + Phenylpyruvate  (cytosol or cell or cytosol)
   Genes: XOO2387

12. Chorismate mutase (CHORM), EC 5.4.99.5
   chorismate ⇌ Prephenate  (cytosol or cell or cytosol)
   Genes: XOO0734 or XOO2387

13. Prephenate dehydrogenase (PPND), EC 1.3.1.12
   NAD+ + Prephenate → 3-(4-Hydroxyphenyl)pyruvate + CO2 + NADH  (cytosol or cell or cytosol)
   Genes: XOO2034

14. KDPHS, EC 2.5.1.54
   D-Erythrose 4-phosphate + H2O + Phosphoenolpyruvate ⇌ 2-Dehydro-3-deoxy-D-arabino-heptonate 7-phosphate + Phosphate  (cytosol or cell or cytosol)
   Genes: XOO0977 or XOO4284

15. 3-dehydroquinate synthase (DHQS), EC 4.2.3.4
   2-Dehydro-3-deoxy-D-arabino-heptonate 7-phosphate ⇌ 3-Dehydroquinate + Phosphate  (cytosol or cell or cytosol)
   Genes: XOO1243

16. DHQD, EC 4.2.1.10
   3-Dehydroquinate ⇌ 3-Dehydroshikimate + H2O  (cytosol or cell or cytosol)
   Genes: XOO0328

17. SHK3D, EC 1.1.1.25
   3-Dehydroshikimate + H+ + NADPH → NADP+ + Shikimate  (cytosol or cell or cytosol)
   Genes: XOO4712

18. Shikimate kinase (SHKK), EC 2.7.1.71
   ATP + Shikimate ⇌ ADP + H+ + Shikimate 5-phosphate  (cytosol or cell or cytosol)
   Genes: XOO1244

19. 3-phosphoshikimate 1-carboxyvinyltransferase (PSCVT), EC 2.5.1.19
   Phosphoenolpyruvate + Shikimate 5-phosphate ⇌ 5-O-(1-Carboxyvinyl)-3-phosphoshikimate + Phosphate  (cytosol or cell or cytosol)
   Genes: XOO2386

20. Chorismate synthase (CHORS), EC 4.2.3.5
   5-O-(1-Carboxyvinyl)-3-phosphoshikimate → chorismate + Phosphate  (cytosol or cell or cytosol)
   Genes: XOO3261

21. Anthranilate synthase 2 (ANS2), EC 4.1.3.27
   chorismate + Ammonium → Anthranilate + H2O + H+ + Pyruvate  (cytosol or cell or cytosol)
   Genes: (XOO0884 or XOO4049) and XOO4163 Closed in the default model.

22. Anthranilate phosphoribosyltransferase (ANPRT), EC 2.4.2.18
   Anthranilate + 5-Phospho-alpha-D-ribose 1-diphosphate → Diphosphate + N-(5-Phospho-D-ribosyl)anthranilate  (cytosol or cell or cytosol)
   Genes: XOO4161

23. Phosphoribosylanthranilate isomerase (PRAI), EC 5.3.1.24
   N-(5-Phospho-D-ribosyl)anthranilate → 1-(2-Carboxyphenylamino)-1-deoxy-D-ribulose 5-phosphate  (cytosol or cell or cytosol)
   Genes: XOO3254

24. Indole-3-glycerol-phosphate synthase (IGPS), EC 4.1.1.48
   1-(2-Carboxyphenylamino)-1-deoxy-D-ribulose 5-phosphate + H+ → C'-(3-Indolyl)-glycerol 3-phosphate + CO2 + H2O  (cytosol or cell or cytosol)
   Genes: XOO4160

25. Tryptophan synthase (indoleglycerol phosphate) (TRPS1), EC 4.2.1.20
   C'-(3-Indolyl)-glycerol 3-phosphate + L-Serine → D-glyceraldehyde 3-phosphate + H2O + L-Tryptophan  (cytosol or cell or cytosol)
   Genes: XOO3251 and XOO3252

26. L Tryptophanoxygen 2 3 oxidoreductase  decyclizing (TRPO2), EC 1.13.11.11
   2 H+ + O2 + L-Tryptophan → L-Formylkynurenine  (cytosol or cell or cytosol)
   Genes: XOO4075

27. N Formyl L kynurenine amidohydrolase (FKYNH), EC 3.5.1.9
   L-Formylkynurenine + H2O → L-Kynurenine + Formate + 3 H+  (cytosol or cell or cytosol)
   Genes: XOO2156

28. Kynureninase (KYN), EC 3.7.1.3
   L-Kynurenine + H2O → L-Alanine + Anthranilate + H+  (cytosol or cell or cytosol)
   Genes: XOO2428

29. Kynurenine 3 monooxygenase (KYN3OX), EC 1.14.13.9
   L-Kynurenine + H+ + NADPH + O2 → H2O + 3-Hydroxy-L-kynurenine + NADP+  (cytosol or cell or cytosol)
   Genes: XOO2429

30. 3 Hydroxy L kynurenine hydrolase (HKYNH), EC 3.7.1.3
   H2O + 3-Hydroxy-L-kynurenine → 3-Hydroxyanthranilate + L-Alanine + H+  (cytosol or cell or cytosol)
   Genes: XOO2428

31. 3 hydroxyanthranilate 3 4 dioxygenase (3HAO), EC 1.13.11.6
   3-Hydroxyanthranilate + O2 → 2-Amino-3-carboxymuconate semialdehyde  (cytosol or cell or cytosol)
   Genes: XOO2424

32. HOVA, EC 4.1.2.52
   Pyruvate + Succinic semialdehyde ⇌ 2,4-Dihydroxyhept-2-enedioate  (cytosol or cell or cytosol)
   Genes: XOO1360

33. D-Amino acid dehydrogenase (DAAD), EC 1.4.99.1
   D-Alanine + FAD + H2O ⇌ FADH2 + H+ + Ammonia + Pyruvate  (cytosol or cell or cytosol)
   Genes: XOO0693 and XOO3288

34. ANS1, EC 4.1.3.27
   chorismate + L-Glutamine → Anthranilate + L-Glutamate + H+ + Pyruvate  (cytosol or cell or cytosol)
   Genes: (XOO0884 or XOO4049) and XOO4163